2-(1,3-dimethyl-2,6-dioxo-1,2,3,6-tetrahydro-7H-purin-7-yl)-N-(4-isopropylphenyl)acetamide
Danio rerio, Comparative Toxicogenomics Database, MeSH C552888

2-(1,3-dimethyl-2,6-dioxo-1,2,3,6-tetrahydro-7H-purin-7-yl)-N-(4-isopropylphenyl)acetamide results in decreased activity of protein:
- trpa1a (PMID 29048608)

Effects on cell and tissue processes:
- 2-(1,3-dimethyl-2,6-dioxo-1,2,3,6-tetrahydro-7H-purin-7-yl)-N-(4-isopropylphenyl)acetamide inhibits the reaction [Acrolein affects swimming behavior] (PMID 29048608)
- 2-(1,3-dimethyl-2,6-dioxo-1,2,3,6-tetrahydro-7H-purin-7-yl)-N-(4-isopropylphenyl)acetamide inhibits the reaction [Particulate Matter affects swimming behavior] (PMID 29048608)
- 2-(1,3-dimethyl-2,6-dioxo-1,2,3,6-tetrahydro-7H-purin-7-yl)-N-(4-isopropylphenyl)acetamide inhibits the reaction [Vehicle Emissions affects swimming behavior] (PMID 29048608)
